Ortholog: cystatin-9
KEGG ortholog K13905
Symbol: CST9

## Functional classification
KEGG Orthology (KO) > Brite Hierarchies > Protein families: metabolism > Peptidases and inhibitors
Peptidases and inhibitors > Peptidase inhibitors > Family I25: cystatin family

## Genes in model organisms
Homo sapiens (human): CST9L, CST9
Mus musculus (house mouse): Cst9
Rattus norvegicus (rat): Cst9l

## Cross-references
GO: 0004869

## References
Tohonen V et al. Testatin: a cystatin-related gene expressed during early testis development. Proc Natl Acad Sci U S A 95:14208-13 (1998) PMID:9826679
Kordis D and Turk V. Phylogenomic analysis of the cystatin superfamily in eukaryotes and prokaryotes. BMC Evol Biol 9:266 (2009) doi:10.1186/1471-2148-9-266
